The Na+/K+/Ca2+ Channel Targeting Tarantula Huwentoxin (THT) Family (TC 8.B.5)
============================================================

Transporter Classification Database family. Class 8: Accessory Factors Involved in Transport; subclass 8.B: Ribosomally synthesized protein/peptide toxins/agonists that target channels and carriers. Superfamily: Huwentoxin Superfamily.

Protoxins inhibit voltage-gated calcium (Cav3.1/CACNA1G), potassium (Kv2.1/KCNB1) and sodium (Nav1.5) channels and shift the voltage-dependence of channel activation to more positive potentials. They potently inhibit all sodium channel subtypes tested (Nav1.2/SCN2A, Nav1.5/SCN5A, Nav1.7/SCN9A, and Nav1.8/SCN10A).

Protoxins 1 (35aas) and 2 (30aas) are peptide toxins from the venom of the tarantula, Thrixopelma pruriens, that conform to the inhibitory cystine knot motif and which modify activation kinetics of Nav and Cav, but not Kv, channels. ProTx-II inhibits current by shifting the voltage dependence of activation to more depolarized potentials (Smith et al., 2007).

Many plant and animal toxins cause aversive behaviors in animals due to their pungent or unpleasant taste or because they cause other unpleasant senstations like pain. Cromer and McIntyre (2007) have reviewed toxins that act at the TRPV1 ion channel expressed in primary sensory neurons. This channel is activated by multiple painful stimuli and is thought to be a key pain sensor and integrator. The painful peptide 'vanillotoxin' components of tarantula toxin activate the TRPV1 ion channel to cause pain. Toxins from plants, spiders and jellyfish that act on TRPV1 have been identified. Structural information about sites of interaction (toxin-binding sites on the Kv ion channel) have been evaluated. Toxin agonists such as resiniferatoxin and vanillotoxins were proposed to interact with a region of TRPV1 that is homologous to the 'voltage sensor' in the Kv1.2 ion channel, to open the channel and activate primary sensory nerves, causing pain (Cromer and McIntyre, 2007).

The voltage-sensor paddle is a crucial structural motif in voltage-activated potassium (K(v)) channels that has been proposed to move at the protein-lipid interface in response to changes in membrane voltage. Tarantula toxins like hanatoxin and SGTx1 inhibit K(v) channels by interacting with paddle motifs within the membrane (Milescu et al., 2007). These toxins can partition into membranes under physiologically relevant conditions, but the toxin-membrane interaction is not sufficient to inhibit K(v) channels. These require specific binding to the paddle motif.